Class: transporter

Ligands:
Approved drug: amiloride (inhibitor, inhibition; pKi 5.8-6.0; rat; PMID 12832126)

Target: Sodium/hydrogen exchanger 1
Family: SLC9 family of sodium/hydrogen exchangers
Genes: human SLC9A1; mouse Slc9a1; rat Slc9a1